asiatic acid
Rattus norvegicus, Comparative Toxicogenomics Database, MeSH C017032

Asiatic acid results in decreased expression of mRNA:
- Bax, Casp3 (PMID 38527925)

Asiatic acid results in increased expression of mRNA:
- Bcl2 (PMID 38527925)

Interactions in context:
- asiatic acid inhibits the reaction [Streptozocin results in decreased expression of AKT1 protein] (PMID 26286522)
- asiatic acid inhibits the reaction [1,2-Dimethylhydrazine results in decreased expression of BAX protein] (PMID 29108773)
- asiatic acid inhibits the reaction [1,2-Dimethylhydrazine results in increased expression of BCL2 protein] (PMID 29108773)
- asiatic acid inhibits the reaction [1,2-Dimethylhydrazine results in decreased expression of CASP3 protein] (PMID 29108773)
- asiatic acid inhibits the reaction [1,2-Dimethylhydrazine results in decreased expression of CASP9 protein] (PMID 29108773)
- asiatic acid inhibits the reaction [Streptozocin results in decreased activity of CAT protein] (PMID 26286522)
- asiatic acid inhibits the reaction [1,2-Dimethylhydrazine results in increased expression of CCND1 protein] (PMID 29108773)
- asiatic acid inhibits the reaction [1,2-Dimethylhydrazine results in increased activity of CYP2E1 protein] (PMID 29108773)
- asiatic acid inhibits the reaction [cypermethrin results in decreased expression of DNMT3A protein] (PMID 34794910)
- asiatic acid inhibits the reaction [cypermethrin results in decreased expression of DNMT3B protein] (PMID 34794910)
- asiatic acid inhibits the reaction [Streptozocin results in decreased expression of INS1 protein] (PMID 26286522)
- asiatic acid inhibits the reaction [Streptozocin results in decreased expression of INSR protein] (PMID 26286522)
- asiatic acid inhibits the reaction [Streptozocin results in decreased expression of IRS1 protein] (PMID 26286522)
- asiatic acid inhibits the reaction [Streptozocin results in decreased expression of IRS2 protein] (PMID 26286522)
- asiatic acid inhibits the reaction [1,2-Dimethylhydrazine results in decreased activity of NQO1 protein] (PMID 29108773)
- asiatic acid inhibits the reaction [1,2-Dimethylhydrazine results in increased expression of PCNA protein] (PMID 29108773)
- asiatic acid inhibits the reaction [1,2-Dimethylhydrazine results in increased activity of POR protein] (PMID 29108773)
- asiatic acid inhibits the reaction [Streptozocin results in decreased expression of SLC2A4 protein] (PMID 26286522)
- asiatic acid inhibits the reaction [cypermethrin results in decreased phosphorylation of SP1 protein] (PMID 34794910)

Effects on cell and tissue processes:
- asiatic acid inhibits the reaction [1,2-Dimethylhydrazine results in increased cell population proliferation], in Colon (PMID 29108773)
- asiatic acid inhibits the reaction [1,2-Dimethylhydrazine results in increased cytochrome-b5 reductase activity, acting on NAD(P)H], in Liver (PMID 29108773)
- asiatic acid inhibits the reaction [1,2-Dimethylhydrazine results in increased cytochrome-b5 reductase activity, acting on NAD(P)H], in Colon (PMID 29108773)
- asiatic acid inhibits the reaction [[Streptozocin affects glucose metabolic process] which results in increased abundance of Glucose], in Plasma (PMID 26286522)
- asiatic acid inhibits the reaction [1,2-Dimethylhydrazine results in decreased glucuronosyltransferase activity], in Colon (PMID 29108773)
- asiatic acid inhibits the reaction [1,2-Dimethylhydrazine results in decreased glucuronosyltransferase activity], in Liver (PMID 29108773)
- asiatic acid inhibits the reaction [[Streptozocin affects glutathione metabolic process] which results in decreased abundance of Glutathione], in Plasma (PMID 26286522)
- asiatic acid inhibits the reaction [Streptozocin results in decreased glutathione peroxidase activity], in Erythrocytes (PMID 26286522)
- asiatic acid inhibits the reaction [1,2-Dimethylhydrazine results in decreased glutathione transferase activity], in Colon (PMID 29108773)
- asiatic acid inhibits the reaction [1,2-Dimethylhydrazine results in decreased glutathione transferase activity], in Liver (PMID 29108773)
- asiatic acid inhibits the reaction [[Streptozocin affects L-ascorbic acid metabolic process] which results in decreased abundance of Ascorbic Acid], in Plasma (PMID 26286522)
- asiatic acid inhibits the reaction [[Streptozocin affects lipid oxidation] which results in increased abundance of Lipid Peroxides], in Plasma (PMID 26286522)
- asiatic acid inhibits the reaction [[Streptozocin affects lipid oxidation] which results in increased abundance of Thiobarbituric Acid Reactive Substances], in Plasma (PMID 26286522)
- asiatic acid inhibits the reaction [Streptozocin results in decreased superoxide dismutase activity], in Erythrocytes (PMID 26286522)
- asiatic acid inhibits the reaction [[Streptozocin affects vitamin E metabolic process] which results in decreased abundance of Vitamin E], in Plasma (PMID 26286522)
